Type: synthetic organic, approved drug

Targets:
1. 5-HT2A receptor [Htr2a] (antagonist; pKi 6.5; rat; PMID 11104741)
2. 5-HT2B receptor [HTR2B] (antagonist; pKi 5.3; human; PMID 11104741)
3. 5-HT2C receptor [Htr2c] (antagonist; pKi 7.3; rat; PMID 11104741)
4. 5-HT6 receptor [Htr6] (antagonist; pKi 5.8; rat; PMID 7680751)
5. CaCC [ANO1] (inhibitor, inhibition, non-selective; human)
6. Kir3.2 [Kcnj6] (gating inhibitor, antagonist; pIC50 4.1-4.8; mouse; PMID 12684268)
7. Kv3.1 [Kcnc1] (gating inhibitor; pIC50 6.1; rat; PMID 11543764)
8. Plasma membrane monoamine transporter [SLC29A4] (inhibitor, inhibition; pKi 4.6; human; PMID 16099839, 27506881)
9. SERT [SLC6A4] (inhibitor, inhibition, selective; pKi 8.5; human; PMID 9537821)

Ligand: fluoxetine